Ligand: N-arachidonoylglycine
Type: metabolite

Targets:
GPR18 [GPR18] (agonist; human; PMID 16844083)
GPR18 [GPR18] (agonist, full agonist; pEC50 7.3-7.7; human; PMID 21595653)
LPA5 receptor [LPAR5] (agonist, partial agonist; pEC50 4.3; human; PMID 19366702, 18499677)